Pathway figure: Taking the Scenic Route: Biosynthetic Traffic to the Plasma Membrane in Polarized Epithelial Cells
Paper: Taking the Scenic Route: Biosynthetic Traffic to the Plasma Membrane in Polarized Epithelial Cells. Heike Fölsch, et al. Traffic. ;10(8):972-981. PMC2786770, F2

Caption: The model depicts the multiple pathways used by biosynthetic cargo proteins to reach their final destinations from the TGN. Arrows indicate the paths from one organelle to the next. Specific cargo proteins that are thought to utilize each route are noted on the right. Direct routes to the apical and basolateral surface as well as a pathway via the basolateral early endosomes (BEE; pathways 1 and 2) are predicted but have not been experimentally verified. AEE, apical early endosome; ARE, apical recycling endosome; CRE, common recycling endosome. Trafficking pathways to the primary cilium are not well defined and are omitted in this model, as are the trafficking routes used by proteins not destined for the plasma membrane. Refer the text for additional details.
